gamma-glutamyl cycle

Organism: Homo sapiens
Source: HumanCyc (Pathway Commons 12) PWY-4041

Steps in order, forming a cycle whose starting point here is arbitrary:

Step 1. 5-oxoproline + ATP + 2 H2O → L-glutamate + ADP + phosphate + H+
Equation: ATP + 5-oxoproline + 2 H2O => glt + ADP + H+ + phosphate
Location: cytosol
Catalyst: 5-oxoprolinase (OPLAH) | 5-oxoprolinase (ATP-hydrolysing) (AAG17236) (EC 3.5.2.9)
Leads to: step 2

Step 2. L-cysteine + L-glutamate + ATP → L-gamma-glutamylcysteine + ADP + phosphate + H+
Equation: cys + glt + ATP => ADP + H+ + phosphate + L-gamma-glutamylcysteine
Location: cytosol
Catalyst: glutamate--cysteine ligase; inhibited by cystamine; inhibited by glutathione; inhibited by buthionine sulfoximine (EC 6.3.2.2)
Where:
  L-gamma-glutamylcysteine = L-gamma-glutamyl-L-cysteine
  glutamate--cysteine ligase = complex of glutamate--cysteine ligase catalytic subunit (GCLC), glutamate--cysteine ligase regulatory subunit (GCLM)
  buthionine sulfoximine = S-butyl-DL-homocysteine (S,R)-sulfoximine
Evidence (PubMed): 9675072
Leads to: step 3

Step 3. glycine + L-gamma-glutamylcysteine + ATP → glutathione + ADP + phosphate + H+
Equation: ATP + gly + L-gamma-glutamylcysteine => phosphate + ADP + H+ + glutathione
Location: cytosol
Catalyst: GSH-S (EC 6.3.2.3)
Where:
  gly = glycine
  GSH-S = complex of 2 GSH-S (GSS)
Evidence (PubMed): 7646467
Leads to: step 4

Step 4. glutathione + a standard alpha amino acid → cysteinylglycine + a 5-L-glutamyl-L-amino acid
Equation: a standard alpha amino acid + glutathione => cysteinylglycine + a 5-L-glutamyl-L-amino acid
Location: cytosol
Catalyst: gamma-glutamyltransferase 5 | GGT1; inhibited by glutathione; inhibited by glutathione disulfide | gamma-glutamyltransferase (fragment) (CAA07485) | GGT 3 (GGT3P) | GGT 7 (GGT7) | gamma glutamyltranspeptidase | GGT 6 (GGT6) | CD224 (GGT1) [membrane] | gamma-glutamyltranspeptidase 2 (fragment) (GGT2P) | gamma-glutamyltransferase 5 precursor (HS01949-MONOMER) [membrane] (EC 2.3.2.2)
Where:
  a standard alpha amino acid = alpha-amino acid
  cysteinylglycine = L-cysteinylglycine
  gamma-glutamyltransferase 5 = complex of gamma-glutamyltransferase 5 large subunit (HS01949-MONOMER), gamma-glutamyltransferase 5 small subunit (HS01949-MONOMER)
Evidence (PubMed): 1676842, 2907498, 4442
Leads to: step 6, step 5

Step 5. a 5-L-glutamyl-L-amino acid → an L-2-amino-acid + 5-oxoproline
Equation: a 5-L-glutamyl-L-amino acid => an L-2-amino-acid + 5-oxoproline
Location: cytosol
Catalyst: Gamma-glutamylcyclotransferase (GGCT) (EC 2.3.2.4)
Where:
  an L-2-amino-acid = L-alpha-amino acid
Leads to: step 1

Step 6. cysteinylglycine + H2O → L-cysteine + glycine
Equation: cysteinylglycine + H2O => cys + gly
Location: cytosol
Catalyst: CD13 (ANPEP) [plasma membrane] | Cytosolic non-specific dipeptidase (CNDP2) | DP8 (DPP8) [cytoplasm] (EC 3.4.13.18)
Leads to: step 2, step 3

Genes (17): AAG17236, ANPEP, CAA07485, CNDP2, DPP8, GCLC, GCLM, GGCT, GGT1, GGT2P, GGT3P, GGT6, GGT7, GSS, HS01949-MONOMER, OPLAH, gamma glutamyltranspeptidase